MNXR164177: reaction in the MetaNetX namespace

Reaction: (5Z,8Z,11Z,14Z)-eicosatetraenoate + a reduced flavin + O2 = (11S,12R)-epoxy-(5Z,8Z,14Z)-eicosatrienoate + an oxidized flavin + H2O
Not balanced or not checked.
Compounds:
- (5Z,8Z,11Z,14Z)-eicosatetraenoate (MNXM1107770; chebi:32395), C20H31O2, charge -1, SMILES CCCCC/C=C\C/C=C\C/C=C\C/C=C\CCCC(=O)[O-]
- a reduced flavin (MNXM728238; chebi:62787), C12H11N4O2*, charge 0, SMILES [*]N1C2=CC(C)=C(C)C=C2NC2=C1NC(=O)NC2=O
- O2 (MNXM735438; chebi:15379), O2, charge 0, SMILES O=O
- (11S,12R)-epoxy-(5Z,8Z,14Z)-eicosatrienoate (MNXM163015; chebi:131969), C20H31O3, charge -1, SMILES CCCCC/C=C\C[C@H]1O[C@H]1C/C=C\C/C=C\CCCC(=O)[O-]
- an oxidized flavin (MNXM729100; chebi:60531), C12H8N4O2*, charge -1, SMILES [*]N1C2=CC(C)=C(C)C=C2N=C2C(=O)[N-]C(=O)N=C21
- H2O (WATER; mnx:WATER), H2O, charge 0, SMILES [H]O[H]
EC numbers: 1.14.14.M19

The same reaction in each source database:
- MetaCyc RXN-19057: arachidonate + dioxygen + a reduced [NADPH-hemoprotein reductase] => 11,12-EET + H2O + an oxidized [NADPH-hemoprotein reductase]
